# Presynaptic cell membrane
Organism: Homo sapiens
Source: UniProt location, location

Members (46):
ADAM11, ADCY8, ADGRL1, ATP2B1, ATP2B3, CNTNAP4, DENND1A, ERC1, FBXO45, FLRT3, FMR1, GAD2, GPR158, GRIK4, GRIK5, IL31RA, KCNA1, KCNA2, KCNC1, KCNC2, KCNC3, KCNH1, KCTD12, KCTD16, KCTD8, LRFN3, LRRC4B, NECTIN1, NLGN2, NRXN1, NRXN2, NRXN3, OTOF, PCDH8, PI4K2A, PRRT2, RIMS1, RIMS2, SLC5A7, SYAP1, SYT7, TENM2, UNC13A, UNC13C, ZDHHC17, ZNRF2